Dimethylallyl diphosphate biosynthesis in Vibrio vulnificus (strain YJ016)

Class: Isoprenoid biosynthesis

Sub-pathway: dimethylallyl diphosphate from (2E)-4-hydroxy-3-methylbutenyl diphosphate
Step 1 of 1: 4-hydroxy-3-methylbut-2-enyl diphosphate reductase, gene ispH (VV0690), UniProt Q7MNM5, EC 1.17.7.4
  isopentenyl diphosphate + 2 oxidized [2Fe-2S]-[ferredoxin] + H2O = (2E)-4-hydroxy-3-methylbut-2-enyl diphosphate + 2 reduced [2Fe-2S]-[ferredoxin] + 2 H(+) [RHEA:24488]
  dimethylallyl diphosphate + 2 oxidized [2Fe-2S]-[ferredoxin] + H2O = (2E)-4-hydroxy-3-methylbut-2-enyl diphosphate + 2 reduced [2Fe-2S]-[ferredoxin] + 2 H(+) [RHEA:24825]
  Cofactors: [4Fe-4S] cluster
  Evidence for the pathway: by sequence model
